Relations of Homo sapiens ZNF223 in Comparative Toxicogenomics Database, through Pathway Commons
This database curates links between chemicals and genes. Its gene-to-gene pairs are inferred by rule, often only because both genes are linked to the same chemical, so the cited papers may not show a direct effect.

ZNF223 has its expression controlled by NOG [PMID 27188386].
ZNF223 is affected by N(alpha)-methyl-L-tryptophan [PMID 31054353]; Resveratrol [PMID 23557933]; aflatoxin B1 [PMID 27153756]; all-trans-retinoic acid [PMID 33167477]; bisphenol A [PMID 22574217]; cadmium atom [PMID 35301059]; cisplatin [PMID 27594783]; copper(II) sulfate [PMID 19549813]; cyclosporin A [PMID 25562108]; dicrotophos [PMID 28302478]; dorsomorphin [PMID 27188386]; hydrogen peroxide [PMID 21179406]; iron dichloride [PMID 35984750]; methyl methanesulfonate [PMID 23649840]; phenylmercury acetate [PMID 27188386]; valproic acid [PMID 23179753, 28001369].